Imam2013 - Metabolic network in Rhodobacter sphaeroides (iRsp1140) (BioModels MODEL1304240000): Hydrogen metabolism
Organism: Cereibacter sphaeroides
1 reaction and 2 genes.

- Hydrogen + Oxidizedferredoxin <-> Reducedferredoxin + 2 H in the cytosol. hydrogenase, encoded by RSP_0495 and RSP_0496.